Deoxyguanosine catabolic process (Mouse)
Organism: Mus musculus
Type: Gene Ontology causal activity model
Gene products: Gda, Pnp, Uox, Urad, Urah, Xdh

Steps, upstream to downstream:
1. xanthine oxidase activity, enabled by Xdh [PMID 3443108]
   occurs in: peroxisome [PMID 3443108]
   part of: deoxyguanosine catabolic process [PMID 30936145]
   provides input for step 6 (Uox urate oxidase activity) [PMID 16462750, PMID 3443108]

2. purine-nucleoside phosphorylase activity, enabled by Pnp [GO_REF:0000008, PMID 11783524]
   occurs in: cytosol [PMID 109081]
   part of: deoxyguanosine catabolic process [PMID 11783524]
   provides input for step 3 (Gda guanine deaminase activity)

3. guanine deaminase activity, enabled by Gda [PMID 10075721, PMID 8064675, PMID 8226898]
   occurs in: cytosol [PMID 10075721]
   part of: deoxyguanosine catabolic process [PMID 8064675]
   provides input for step 4 (Xdh xanthine dehydrogenase activity) [PMID 10075721, PMID 8064675, PMID 8226898]

4. xanthine dehydrogenase activity, enabled by Xdh [PMID 12502743, PMID 1590774, PMID 8226898]
   occurs in: cytosol [GO_REF:0000008]
   part of: deoxyguanosine catabolic process [PMID 29895374, PMID 30936145, PMID 8226898]
   provides input for step 6 (Uox urate oxidase activity) [PMID 12502743, PMID 1590774, PMID 16462750, PMID 8226898]

5. xanthine oxidase activity, enabled by Xdh [PMID 12502743, PMID 29895374, PMID 4207016, PMID 8226898]
   part of: deoxyguanosine catabolic process [PMID 29895374, PMID 30936145, PMID 8226898]
   provides input for step 6 (Uox urate oxidase activity) [PMID 16462750, PMID 29895374, PMID 8226898]

6. urate oxidase activity, enabled by Uox [PMID 16462750]
   occurs in: peroxisome [PMID 16462750]
   part of: deoxyguanosine catabolic process [PMID 16462750]
   provides input for step 7 (Urah hydroxyisourate hydrolase activity)

7. hydroxyisourate hydrolase activity, enabled by Urah [PMID 16462750]
   occurs in: peroxisome [PMID 16462750]
   part of: deoxyguanosine catabolic process [PMID 16462750]
   provides input for step 8 (Urad 2-oxo-4-hydroxy-4-carboxy-5-ureidoimidazoline decarboxylase activity) [PMID 16462750]

8. 2-oxo-4-hydroxy-4-carboxy-5-ureidoimidazoline decarboxylase activity, enabled by Urad [PMID 16462750]
   occurs in: peroxisome [PMID 16462750]
   part of: deoxyguanosine catabolic process [PMID 16462750]